# Deltorphin C
KEGG compound C18097
Also called: Deltorphin I

Properties:
Formula: C37H52N8O10
Exact mass: 768.3806
Mol weight: 768.86

Pathways:
Opioid receptor agonists/antagonists (map07224)

Cross-references:
CAS: 122752-15-2
PubChem: 96024314
ChEBI: 81500
J-GLOBAL: J370.361D
